Saturated fatty acyl-CoAs
=========================

SwissLipids class SLM:000390052.
Abbreviation: SFA-CoA
Parent class: Fatty acyl-CoAs
Formula: C22H31N7O17P3SR
SMILES: CC(C)(COP([O-])(=O)OP([O-])(=O)OC[C@H]1O[C@H]([C@H](O)[C@@H]1OP([O-])([O-])=O)n1cnc2c(N)ncnc12)[C@@H](O)C(=O)NCCC(=O)NCCSC([*])=O
ChEBI: CHEBI:77332
Lipid structures in the class: 33